MNXR121434: reaction in the MetaNetX namespace

Reaction: (10bS,4aR)-noroxomaritidine (MNXM162596) + a reduced two electron carrier (MNXM36) = (4aR,10bS)-Normaritidine (MNXM163935) + Acceptor (MNXM8975)
Not balanced or not checked.
Compounds:
- (10bS,4aR)-noroxomaritidine (MNXM162596; chebi:133996), C16H18NO3, charge 1, SMILES COC1=C(O)C=C2C[NH+]3CC[C@]4(C=CC(=O)C[C@@H]34)C2=C1
- a reduced two electron carrier (MNXM36; metacycM:Donor-H2), H4*, charge 0, SMILES [H][*]([H])([H])[H]
- (4aR,10bS)-Normaritidine (MNXM163935; keggC:C21635), C16H19NO3, charge 0, SMILES COC1=CC2=C(C=C1O)CN1CC[C@]23C=C[C@H](O)C[C@@H]13
- Acceptor (MNXM8975; keggC:C00028)

The same reaction in each source database:
- MetaCyc RXN-18137: (10bS, 4aR)-normaritidine + an oxidized electron carrier <= (4aR,10bS)-noroxomaritidine + a reduced two electron carrier
- ModelSEED rxn43410: Acceptor + (10bS, 4aR)-normaritidine = Donor-H2 + (4aR,10bS)-noroxomaritidine
